Reaction catalysed:
- 2,4-dichlorophenol + NADPH + O2 + H(+) = 3,5-dichlorocatechol + NADP(+) + H2O
Rhea reactions: 2,4-dichlorophenol + NADPH + O2 + H(+) = 3,5-dichlorocatechol + NADP(+) + H2O (RHEA:20920)
Cofactors recorded on its proteins: FAD (2)
Pathways recorded on its proteins:
- Xenobiotic degradation; (2,4-dichlorophenoxy)acetate degradation (2)

Swiss-Prot proteins (2 in 2 organisms):
- Cupriavidus pinatubonensis (strain JMP 134 / LMG 1197) (Cupriavidus necator (strain JMP 134)): tfdB (P27138)
- Delftia acidovorans (Pseudomonas acidovorans) (Comamonas acidovorans): tfdB (Q8KN28)

This is EC 1.14.13.20, 2,4-dichlorophenol 6-monooxygenase.
Other names: 2,4-dichlorophenol hydroxylase
Class: Oxidoreductases (EC 1.-.-.-) > Acting on paired donors, with incorporation or reduction of molecular oxygen. The oxygen incorporated need not be derived from O2 (EC 1.14.-.-) > With NADH or NADPH as one donor, and incorporation of one atom of oxygen (EC 1.14.13.-)
Comments:
- A flavoprotein (FAD).
- Also acts, more slowly, on 4-chlorophenol and 4-chloro-2-methylphenol.
- NADH can act instead of NADPH, but more slowly.
